Ras-related protein Rab-7A
KEGG ortholog K07897
Symbol: RAB7A, YPT7
EC: 3.6.5.2

Pathways:
  Mitophagy - animal (map04137)
  Autophagy - yeast (map04138)
  Autophagy - animal (map04140)
  Lysosome (map04142)
  Endocytosis (map04144)
  Phagosome (map04145)
  Efferocytosis (map04148)
  Salmonella infection (map05132)
  Amoebiasis (map05146)
  Tuberculosis (map05152)

Diseases:
  Charcot-Marie-Tooth disease (H00264)

Functional classification:
  KEGG Orthology (KO) > Brite Hierarchies > Protein families: genetic information processing > Membrane trafficking
  KEGG Orthology (KO) > Brite Hierarchies > Protein families: signaling and cellular processes > Exosome
  KEGG Orthology (KO) > Brite Hierarchies > Protein families: signaling and cellular processes > GTP-binding proteins
  Membrane trafficking > Endosome - Lysosome transport > Rab GTPases and associated proteins > Rab GTPases
  Exosome > Exosomal proteins > Exosomal proteins of haemopoietic cells  (B-cell, T-cell, DC-cell, reticulocyte, and mast cell)
  Exosome > Exosomal proteins > Exosomal proteins of other body fluids (saliva and urine)
  Exosome > Exosomal proteins > Exosomal proteins of colorectal cancer cells
  Exosome > Exosomal proteins > Exosomal proteins of bladder cancer cells
  GTP-binding proteins > Small (monomeric) G-proteins > Rab Family > Rab7/9 [OT]

Genes in model organisms:
  Homo sapiens (human): RAB7A
  Mus musculus (house mouse): Rab7
  Drosophila melanogaster (fruit fly): Rab7
  Caenorhabditis elegans (nematode): rab-7
  Saccharomyces cerevisiae (budding yeast): YPT7
  Arabidopsis thaliana (thale cress): RABG3B, RABG3E, RABG3d, RAB7A, RABG3c, RAB7B, RABG3A
  Rattus norvegicus (rat): Rab7a
  Danio rerio (zebrafish): rab7a, rab7b, zgc:100918, si:dkey-13a21.4
  Schizosaccharomyces pombe (fission yeast): ypt7, ypt71
  Oryza sativa japonica (Japanese rice): 4325946, 4327180, 4339322, 4339450

References:
  Zhang M et al. Rab7: roles in membrane trafficking and disease. Biosci Rep 29:193-209 (2009) doi:10.1042/BSR20090032
